Polyol pathway
Canis familiaris pathway, WikiPathways WP1170
This pathway was inferred from Homo sapiens pathway WP690(r29659)] with a 75% conversion rate.
Classified as: polyol pathway

When glucose is unused, it is metabolized via the polyol pathway. This pathway consists of two main enzymatic steps. First, glucose is reduced to sorbitol by aldose reductase. In this step, NADPH is oxidized to NADP+. The next step is the oxidation of sorbitol to D-fructose by sorbitol dehydrogenase.
Fructose can then be phosphorylated by fructokinase and subsequently be metabolized via dihydroxyacetone phosphate or glyceraldehyde to D-glyceraldehyde 3-phosphate, which can be used as a substrate in the process of glycolysis.
The sorbitol pathway plays a role in diabetic renal complications because aldose reductase metabolizes the excess of glucose to toxic metabolites that induce hyperfiltration and glomerular dysfunction.

How the pathway is wired:
- D-Glucose leads to Sorbitol (promoted by ALR2)
- D-Glucose leads to glycolysis (dashed line)
- Sorbitol leads to D-Fructose (promoted by SORD)
- D-Fructose leads to Fructose 1-phosphate (promoted by KHK)
- Fructose 1-phosphate leads to Dihydroxyacetone phosphate
- Fructose 1-phosphate leads to Glyceraldehyde (promoted by ALDOB)
- Dihydroxyacetone phosphate leads to D-Glyceraldehyde 3-phosphate
- D-Glyceraldehyde 3-phosphate leads to glycolysis (dashed line)
- Glyceraldehyde leads to D-Glyceraldehyde 3-phosphate

Members (3): KHK, ALDOB, SORD

Compounds: Sorbitol (HMDB0000247), D-Glucose (HMDB0000122), D-Fructose (HMDB0000660), Dihydroxyacetone phosphate (HMDB0001473), Glyceraldehyde (HMDB0001051), Fructose 1-phosphate (HMDB0001076), D-Glyceraldehyde 3-phosphate (HMDB0001112)

References:
- Dunlop M (2000) Aldose reductase and the role of the polyol pathway in diabetic nephropathy. Kidney Int Suppl. PMID 10997684
- Tolan DR (1995) Molecular basis of hereditary fructose intolerance: mutations and polymorphisms in the human aldolase B gene. Hum Mutat. PMID 8535439
- Brownlee M (2001) Biochemistry and molecular cell biology of diabetic complications. Nature. PMID 11742414